CL 218872
Homo sapiens, Comparative Toxicogenomics Database, MeSH C021604

Interactions in context:
- CL 218872 binds to and results in increased activity of [GABRA1 protein binds to GABRB3 protein binds to GABRG2 protein] (PMID 8632757)
